cis-tetradec-4-enoyl-coa (cpd16617) in ModelSEED biochemistry

Formed in:
- ATP + CoA + cis-tetradec-4-enoate <=> PPi + AMP + cis-tetradec-4-enoyl-coa (rxn12271)
- CoA + cis-3-oxohexadec-7-enoyl-coa <=> Acetyl-CoA + cis-tetradec-4-enoyl-coa (rxn12274)
Consumed in:
- FAD + cis-tetradec-4-enoyl-coa <=> FADH2 + trans,cis-tetradec-2,4-enoyl-coa (rxn12270)
- H2O + cis-tetradec-4-enoyl-coa <=> CoA + cis-tetradec-4-enoate (rxn12315)